Schematic illustration of the Warburg effect in tumor cells and in early asymptomatic endothelial cell dysfunction
Mitochondria and Reactive Oxygen Species. Francesco Addabbo, et al. Hypertension. ;53(6):885-892. PMC2716801, Figure 1

Schematic illustration of the Warburg effect in tumor cells and in early asymptomatic endothelial cell dysfunction. Under normoxic conditions, intact cells metabolize glucose through the TCA cycle. In contrast, tumor cells avidly uptake glucose and exhibit blockade of oxidative phosphorylation at the entry point of conversion of lactate to pyruvate because of the inhibition of pyruvate dehydrogenase kinase-1 (PDK-1). In addition, mutations of p53 result in the reduced signaling through TP53-induced glycolysis and apoptosis regulator (TIGAR), which normally inhibits the glycolytic pathway. As a result, lactate is produced in excessive amounts, all hallmarks of the Warburg effect. Interestingly, pharmacological inhibitors of lactate dehydrogenase (LDH) may reverse glucose metabolism to oxidative phosphorylation. At the early stages of endothelial cell dysfunction, similar to tumor cells, oxidative phosphorylation is suppressed and glycolysis enhanced, resulting in overproduction of lactate. Under these conditions, blockade of the TCA cycle occurs at the level of the catalyzed by ECHS-1 conversion of acyl-CoA to acetyl-CoA, the point of entry to the cycle, and at the level of the conversion of citrate to isocitrate (because of the depletion of aconitase 2). This block in the TCA cycle can be resolved by bypassing the deficient aconitase 2 with the downstream substrate, α-ketoglutarate (Alpha-KG). These new data on the early metabolic stigmata of dysfunctional endothelia vis-à-vis tumor cells emphasize their similarities and distinctions.

Possible Homo sapiens genes, matched automatically to the figure's text: TIGAR, PDK1, ECHS1
